Possible Homo sapiens genes, matched automatically to the figure's text: MAPK10, MAPK9, PRKAR2A, BAD, CDK5, PRKAR1B, AKT2, PRKAR2B, AKT1, MAPK8, PRKACG, AKT3, PFKM, PRKAR1A, PRKACB, PMAIP1, PRKACA

Caption: Metabolism-mediated modification of pro-apoptotic proteins. BAD is phosphorylated by AKT, PKA, and JNK that are regulated by glycolysis and growth factor signaling. Phosphorylation of BAD results in suppression of the antiapoptotic functions of BAD. Moreover, phosphorylated BAD contributes to activation of glucokinase and PFK1, therefore enhancing the glycolysis pathway. Atypical cyclin-dependent kinase, CDK5, is activated by glycolysis. Active CDK5 phosphorylates and inhibits the BH3-only protein NOXA. The pentose phosphate pathway produces NADPH, which also controls redox state of cytochrome c and suppresses apoptosome formation and apoptosis. PKA; protein kinase A, JNK; c-Jun NH2-terminal kinase, CaMKII; calcium-calmodulin-dependent kinase II.
Paper: Metabolic Regulation of Apoptosis in Cancer. K. Matsuura, et al. Int Rev Cell Mol Biol. ;327:43-87. PMC5819894, F9
Pathway figure: Metabolism-mediated modification of pro-apoptotic proteins
